MNXR194991: acridone synthase

Reaction: hexanoyl-CoA (MNXM1103616) + 3 malonyl-CoA (MNXM1106093) = Unknown (MNXM1104963) + 3 CO2 (MNXM13) + 4 CoA (MNXM727276)
Not balanced or not checked.
Compounds:
- hexanoyl-CoA (MNXM1103616; chebi:62620), C27H42N7O17P3S, charge -4, SMILES CCCCCC(=O)SCCNC(=O)CCNC(=O)[C@H](O)C(C)(C)COP(=O)([O-])OP(=O)([O-])OC[C@H]1O[C@@H](N2C=NC3=C2N=CN=C3N)[C@H](O)[C@@H]1OP(=O)([O-])[O-]
- malonyl-CoA (MNXM1106093; chebi:57384), C24H33N7O19P3S, charge -5, SMILES CC(C)(COP(=O)([O-])OP(=O)([O-])OC[C@H]1O[C@@H](N2C=NC3=C2N=CN=C3N)[C@H](O)[C@@H]1OP(=O)([O-])[O-])[C@@H](O)C(=O)NCCC(=O)NCCSC(=O)CC(=O)[O-]
- Unknown (MNXM1104963; sabiorkM:7)
- CO2 (MNXM13; chebi:16526), CO2, charge 0, SMILES O=C=O
- CoA (MNXM727276; chebi:57287), C21H32N7O16P3S, charge -4, SMILES CC(C)(COP(=O)([O-])OP(=O)([O-])OC[C@H]1O[C@@H](N2C=NC3=C2N=CN=C3N)[C@H](O)[C@@H]1OP(=O)([O-])[O-])[C@@H](O)C(=O)NCCC(=O)NCCS
EC numbers: 2.3.1.159 (acridone synthase); 2.3.1.74 (chalcone synthase)

The same reaction in each source database:
- SABIO-RK 15567: 3 Malonyl-CoA + Hexanoyl-CoA = Unknown + 4 Coenzyme A + 3 CO2
